Subunit: CNOT7
Organism: Homo sapiens

Complexes listed under this subunit:
1. TOB1, CNOT7 [PDB; PDB:2d5r]
2. CNOT7, CNOT6 [PDB; PDB:7ax1]
3. CCR4-NOT complex: PATL1, CNOT7 [Compleat; PMID 9820826]